MNXR202266: reaction in the MetaNetX namespace

Reaction: chloride (MNXM735978) [side 1] + bromide (MNXM740736) [side 2] = chloride (MNXM735978) [side 2] + bromide (MNXM740736) [side 1]
Mass and charge balanced. Transport between compartments.
Compounds:
- chloride (MNXM735978; chebi:17996), Cl, charge -1, SMILES [Cl-]
- bromide (MNXM740736; chebi:15858), Br, charge -1, SMILES [Br-]

The same reaction in each source database:
- Rhea 75335: bromide(in) + chloride(out) = bromide(out) + chloride(in)
